Pathway figure: TAS2R signaling pathway
Paper: Bitter Chinese Herbal Medicine Exerts Pharmacological Effects via TAS2Rs: A Systematic Review from Natural Ligands to Therapeutic Potential. Lian Li, et al. Int J Mol Sci. 2026 Apr;27(7). PMC13073723, F4
Possible Homo sapiens genes, matched automatically to the figure's text: TRPM4, CALHM3, TAS1R3

Caption: Schematic representation of the TAS2R signaling pathway. (A) The taste buds on the human tongue are primarily responsible for perceiving the five basic tastes. (B) The main signaling mechanism of bitter taste receptors perceiving bitter substances. Note: TAS2Rs, bitter taste receptors; AC, adenylate cyclase; PDE, phosphodiesterase; cAMP, cyclic adenosine monophosphate; ATP, adenosine triphosphate; PIP2, phosphatidylinositol 4,5-bisphosphate; PLCβ2, phospholipase Cβ; DAG, diacylglycerol; IP3, inositol trisphosphate; IP3R, inositol trisphosphate receptor; TRPM4/TRPM5, transient receptor potential cation channel subfamily M member 4/5; CALHM1/CALHM3, calcium homeostasis modulator 1/3
